B3GNTL1
Organism: Homo sapiens
Identifier: Q67FW5
Protein name: Queuosine-tRNA galactosyltransferase

Regulation collected from pathway and interaction resources:
1. FOXP3 (Forkhead box protein P3) regulates transcription of B3GNTL1 [HTRIdb; PMID 20554955]
2. Binding partners, no direction known: MPP3 [HPRD, SPIKE; PMID 16169070]

Intercellular roles and location: intracellular